Pathway figure: Metabolic pathways
Paper: Multiple inputs control sulfur-containing amino acid synthesis in Saccharomyces cerevisiae. Meru J. Sadhu, et al. Mol Biol Cell. 2014 May 15;25(10):1653-1665. PMC4019496, FIGURE 1:
Candidate Homo sapiens genes, from OCR of the figure and alias matching: EBP, ACSM3

Caption: Metabolic pathways. (A) Synthesis of sulfur-containing amino acids in S. cerevisiae. The conversion of SAM to SAH occurs through myriad cellular methylation reactions, of which only three are shown in B. (B) Synthesis of phosphatidylcholine in S. cerevisiae. In addition, ethanolamine, monomethylethanolamine, dimethylethanolamine, and choline can be converted to phosphatidylethanolamine, phosphatidylmonomethylethanolamine (phosphatidyl-MME), phosphatidyldimethylethanolamine (phosphatidyl-DME), and phosphatidylcholine, respectively, through the action of the Kennedy pathway (not shown).
